Automatic matches of the figure's words to Homo sapiens gene names (unchecked): COG2, GABPA, NFE2L2, HMOX1, MAPK8, MAPK9, MAPK10, FOS, FOSB, JUN, JUNB, JUND, MMP1, MMP2, MMP3, MMP7, MMP8, MMP9, MMP10, MMP11, MMP12, MMP13, MMP14, MMP15, MMP16, MMP17, MMP19, MMP20, MMP21, MMP23B, MMP24, MMP25, MMP26, MMP27, MMP28, COL6A1, COL6A2, COL6A3, COL6A5, COL6A6, COL7A1, COL8A1, COL8A2, COL9A1, COL9A2, COL9A3, COL10A1, COL11A1, COL11A2, COL12A1, COL13A1, COL14A1, COL15A1, COL16A1, COL17A1, COL18A1, COL19A1, COL20A1, COL21A1, COL22A1, COL23A1, COL24A1, COL25A1, COL26A1, COL27A1, COL28A1, COL1A1, COL1A2, COL4A1, COL4A2, COL4A3, COL4A4, COL4A5, COL4A6, COL5A1, COL5A2, COL5A3

Caption: EGCG improves metabolic disorders, reducing hyperlipidemia and hyperglycemia. At the same time, EGCG activates the Nrf2/HO-1 pathway, increasing the levels of antioxidants. The increase in ROS and low-density lipoprotein levels leads to an increase in the oxidation of low-density lipoprotein, which then stimulates the production of more ROS and inflammatory factors by macrophages and endothelial cells, thereby exacerbating the endothelial dysfunction. EGCG also reduces the levels of ROS and low-density lipoprotein, improving endothelial function, and inhibits platelet aggregation, which is helpful for preventing thrombosis. In addition, EGCG inhibits macrophage infiltration in plaques by suppressing signaling pathways such as NF-kB and JNK/AP-1, inhibits the activity of matrix metalloproteinases, and increases the collagen fiber content in plaques, thereby enhancing plaque stability. The grey downward arrow in the labels indicates a decrease while the red upward arrow indicates an increase. The black arrows between the labels indicate a promoting effect while the red arrows represent an inhibitory effect
Paper: Cardioprotective Effects of the Natural Antioxidant Epigallocatechin Gallate. Haiyang Li, et al. Antioxidants (Basel). 2025 Dec;14(12). PMC12729649, F1
Pathway figure: EGCG improves metabolic disorders, reducing hyperlipidemia and hyperglycemia
